JNK (JNK1-3)
Signalling relations curated in SPIKE. Organism: Homo sapiens.
JNK1=Mapk8, JNK2=Mapk9, JNK3=Mapk10

Family with members: MAPK8, MAPK9, MAPK10
Upstream: DUSP22 inhibits (-) JNK by dephosphorylation, acting on MAPK10 [Yuan 2009, PMID 18786561]
Upstream: MKK4/7 activates (+) JNK by phosphorylation [Levi 1998, PMID 9626657]
Upstream: PTPN6 inhibits (-) JNK by dephosphorylation [Ramachandran 2011, PMID 21357539]
Upstream: DUSP1 inhibits (-) JNK by dephosphorylation [Wang 2008, PMID 18508759]
Upstream: MAP2K4 activates (+) JNK by phosphorylation [Harper SJ 2001, PMID 11369511]
Upstream: MAP2K7 activates (+) JNK by phosphorylation [Harper SJ 2001, PMID 11369511]
Upstream: JIP regulates (effect not stated) JNK by physical interaction [Harper SJ 2001, PMID 11369511]
Downstream: JNK activates (+) PTGS2 by transcription regulation. Arnon coment: Indirect regulation [Naor 2007, PMID 17138645]
Downstream: JNK activates (+) PTGS1 by transcription regulation. Arnon coment: Indirect regulation [Naor 2007, PMID 17138645]
Downstream: JNK activates (+) 14-3-3 by phosphorylation, acting on YWHAZ [van der Horst 2007, PMID 17522590]
Downstream: JNK activates (+) Foxos by phosphorylation, acting on FOXO1 [Vogt 2005, PMID 15917664] [Huang 2007, PMID 17646672]
Downstream: JNK activates (+) ITCH by phosphorylation [Yuan 2009, PMID 18786561]
Downstream: JNK activates (+) EGR1 [Zhang 2001, PMID 11165042]
Downstream: JNK activates (+) ATF3 [Xie 2005, PMID 15961508]
Downstream: JNK activates (+) STAT3 by phosphorylation [Liu 2006, PMID 17008315]
Downstream: JNK activates (+) MADD by phosphorylation [Harper SJ 2001, PMID 11369511]
Downstream: JNK activates (+) ATF2 by phosphorylation [Harper SJ 2001, PMID 11369511]
Downstream: JNK activates (+) ELK1 by phosphorylation [Harper SJ 2001, PMID 11369511]
Downstream: JNK activates (+) TP53 by phosphorylation [Buschmann 2001, PMID 11283254]
Downstream: JNK activates (+) JUN by phosphorylation [Harper SJ 2001, PMID 11369511]